Organism: Halalkalibacterium halodurans (strain ATCC BAA-125 / DSM 18197 / FERM 7344 / JCM 9153 / C-125) (Bacillus halodurans)

Sub-pathway: malonyl-CoA from acetyl-CoA
Step 1 of 1: Acetyl-coenzyme A carboxylase carboxyl transferase subunit alpha, gene accA (BH3165), UniProt Q9K842, EC 2.1.3.15
  N(6)-carboxybiotinyl-L-lysyl-[protein] + acetyl-CoA = N(6)-biotinyl-L-lysyl-[protein] + malonyl-CoA [RHEA:54728]
  Location: Cytoplasm
  Function: Component of the acetyl coenzyme A carboxylase (ACC) complex. First, biotin carboxylase catalyzes the carboxylation of biotin on its carrier protein (BCCP) and then the CO(2) group is transferred by the carboxyltransferase to acetyl-CoA to form malonyl-CoA.
  Evidence for the pathway: by sequence model
Step 1 of 1: Biotin carboxylase, gene accC (BH1132), UniProt Q9KDS9, EC 6.3.4.14
  N(6)-biotinyl-L-lysyl-[protein] + hydrogencarbonate + ATP = N(6)-carboxybiotinyl-L-lysyl-[protein] + ADP + phosphate + H(+) [RHEA:13501]
  Cofactors: Mg(2+), Mn(2+)
  Function: This protein is a component of the acetyl coenzyme A carboxylase complex; first, biotin carboxylase catalyzes the carboxylation of the carrier protein and then the transcarboxylase transfers the carboxyl group to form malonyl-CoA.
  Evidence for the pathway: by similarity
Step 1 of 1: Acetyl-coenzyme A carboxylase carboxyl transferase subunit beta, gene accD (BH3166), UniProt Q9K841, EC 2.1.3.15
  N(6)-carboxybiotinyl-L-lysyl-[protein] + acetyl-CoA = N(6)-biotinyl-L-lysyl-[protein] + malonyl-CoA [RHEA:54728]
  Cofactors: Zn(2+)
  Location: Cytoplasm
  Function: Component of the acetyl coenzyme A carboxylase (ACC) complex. Biotin carboxylase (BC) catalyzes the carboxylation of biotin on its carrier protein (BCCP) and then the CO(2) group is transferred by the transcarboxylase to acetyl-CoA to form malonyl-CoA.
  Evidence for the pathway: by sequence model

Pathway: malonyl-CoA biosynthesis (lipid metabolism) in Halalkalibacterium halodurans (strain ATCC BAA-125 / DSM 18197 / FERM 7344 / JCM 9153 / C-125) (Bacillus halodurans).
